OR6V1 (olfactory receptor, family 6, subfamily V, member 1)
Signalling relations curated in SPIKE. Organism: Homo sapiens.

- Member of: Olfactory receptors-F6 (family)